Text mining of the figure suggests these Homo sapiens genes: TGFBR1, PTEN, AKT1, AKT2, AKT3, TGFB1, TGFB2, TGFB3

Caption: A schematic presentation of the proposed TGF-β and PTEN/PI3K/Akt signaling alteration that promotes HNSCC in mice. Activation of the PI3K/Akt pathway due to Pten deletion initiates tumor formation by increasing proliferation in the head and neck epithelia. However, Pten deletion alone is not sufficient to induce invasive HNSCC due to the induction of premature senescence by p-Akt in the presence of tumor suppressors such as TGF-β. In combination with the additional loss of Tgfbr1, which results in a loss of tumor inhibition by TGF-β signaling, premalignant cells cannot undergo cellular senescence. They will therefore progress into cancer cells through mechanisms which include increased cell proliferation, decreased apoptosis, senescence evasion and overproduction of epithelial stem cells. Decreased Tgfbr1 can also increase chemokine production in tumor stroma, which leads to enhanced recruitment of MDSCs. This results in increased inflammation, angiogenesis, and immune suppression, which contribute significantly to mouse head and neck carcinogenesis.
Paper: Loss of TGF-β Signaling and PTEN Promotes Head and Neck Squamous Cell Carcinoma through Cellular Senescence Evasion and Cancer-related Inflammation. Yansong Bian, et al. Oncogene. ;31(28):3322-3332. PMC3270146, F6
Pathway figure: A schematic presentation of the proposed TGFB and PTEN/PI3K/Akt signaling alteration that promotes HNSCC in mice
